Organism: Leishmania donovani

Sub-pathway: IMP from hypoxanthine
Step 1 of 1: Hypoxanthine-guanine phosphoribosyltransferase, UniProt P43152, EC 2.4.2.8
  IMP + diphosphate = hypoxanthine + 5-phospho-alpha-D-ribose 1-diphosphate [RHEA:17973]
  GMP + diphosphate = guanine + 5-phospho-alpha-D-ribose 1-diphosphate [RHEA:25424]
  Cofactors: Mg(2+)
  Location: Cytoplasm

Pathway: IMP biosynthesis via salvage pathway (purine metabolism) in Leishmania donovani.
